Automatic matches of the figure's words to Homo sapiens gene names (unchecked): CDC25A, CDC25C, ATM, ADH5, PEX5

Caption: Schematic overview of the ATM signalling pathway in response to DNA damage and ROS. ATM can not only maintain genomic homeostasis in the nucleus when double-strand DNA breaks , but ATM can also act as a ROS sensor to trigger autophagy to maintain cell homeostasis in the cytoplasm.
Paper: ATM at the crossroads of reactive oxygen species and autophagy. Xiaochen Xie, et al. Int J Biol Sci. 2021;17(12):3080-3090. PMC8375236, F2
Pathway figure: ATM at the crossroads of reactive oxygen species and autophagy
